Pathway: Gap junction - Homo sapiens (human)
KEGG pathway hsa04540
Organism: Homo sapiens (human) (Eukaryotes > Animals > Mammals > Primates)
Class: Cellular Processes > Cellular community - eukaryotes

Gap junctions contain intercellular channels that allow direct communication between the cytosolic compartments of adjacent cells. Each gap junction channel is formed by docking of two 'hemichannels', each containing six connexins, contributed by each neighboring cell. These channels permit the direct transfer of small molecules including ions, amino acids, nucleotides, second messengers and other metabolites between adjacent cells. Gap junctional communication is essential for many physiological events, including embryonic development, electrical coupling, metabolic transport, apoptosis, and tissue homeostasis. Communication through Gap Junction is sensitive to a variety of stimuli, including changes in the level of intracellular Ca2+, pH, transjunctional applied voltage and phosphorylation/dephosphorylation processes. This figure represents the possible activation routes of different protein kinases involved in Cx43 and Cx36 phosphorylation.

Interactions and regulation
  LPAR1 is linked to 1-Acyl-sn-glycerol 3-phosphate (relation type not given).
  LPAR1 activates GNAI1/GNAI2/GNAI3.
  GNAI1/GNAI2/GNAI3 activates HRAS/KRAS/NRAS.
  HRAS/KRAS/NRAS activates RAF1.
  RAF1 activates MAP2K1/MAP2K2.
  MAP2K1/MAP2K2 activates MAPK1/MAPK3.
  MAPK1/MAPK3 inhibits GJA1/GJD2 by phosphorylation.
  GJA1/GJD2 binds GJA1/GJD2 and TJP1.
  GJA1 binds GJA1.
  EGF group (EGF, PDGFA, PDGFB, PDGFC, PDGFD) activates EGFR/PDGFRA/PDGFRB.
  EGFR/PDGFRA/PDGFRB activates GRB2 and SRC.
  GRB2 activates SOS1/SOS2.
  SOS1/SOS2 activates HRAS/KRAS/NRAS.
  SRC activates MAP3K2.
  SRC acts indirectly on GJA1/GJD2.
  MAP3K2 activates MAP2K5.
  MAP2K5 activates MAPK7.
  MAPK7 inhibits GJA1/GJD2 by phosphorylation.
  CSNK1D activates GJA1 by phosphorylation.
  GJA1 binds TUBA1B group (TUBA1B, TUBA3E, TUBA3D, TUBA8, TUBA4A, TUBA3C, TUBA1A, TUBAL3, TUBA1C) and TUBB3 group (TUBB3, TUBB4A, TUBB4B, TUBB, TUBB8, TUBB2B, TUBB2A, TUBB1, TUBB6).
  ADRB1 is linked to L-Noradrenaline (relation type not given).
  ADRB1 activates GNAS.
  GNAS activates ADCY1 group (ADCY1, ADCY2, ADCY3, ADCY5, ADCY6, ADCY7, ADCY8, ADCY9, ADCY4).
  ADCY1 group is linked to PRKACA/PRKACB/PRKACG via 3',5'-Cyclic AMP.
  PRKACA/PRKACB/PRKACG acts indirectly on GJA1/GJD2.
  CDK1 inhibits GJA1/GJD2 by phosphorylation.
  DRD1 is linked to Dopamine (relation type not given).
  DRD1 activates GNAS.
  DRD2 is linked to Dopamine (relation type not given).
  DRD2 activates GNAI1/GNAI2/GNAI3.
  GNAI1/GNAI2/GNAI3 inhibits ADCY1 group.
  HTR2A/HTR2B/HTR2C is linked to Serotonin (relation type not given).
  HTR2A/HTR2B/HTR2C activates GNA11/GNAQ.
  GNA11/GNAQ activates PLCB1 group (PLCB1, PLCB2, PLCB3, PLCB4).
  PLCB1 group is linked to PRKCA/PRKCB/PRKCG via Diacylglycerol.
  PLCB1 group is linked to ITPR1/ITPR2/ITPR3 via D-myo-Inositol 1,4,5-trisphosphate.
  PRKCA/PRKCB/PRKCG acts indirectly on GJA1/GJD2.
  ITPR1/ITPR2/ITPR3 is linked to PRKCA/PRKCB/PRKCG via Calcium cation.
  GRM1/GRM5 is linked to L-Glutamate (relation type not given).
  GRM1/GRM5 activates GNA11/GNAQ.
  GUCY1A2/GUCY1A1/GUCY1B1 is linked to PRKG1/PRKG2 via 3',5'-Cyclic GMP.
  GUCY1A2/GUCY1A1/GUCY1B1 is linked to Nitric oxide (relation type not given).
  PRKG1/PRKG2 acts indirectly on GJA1/GJD2.

Genes
  TUBA1B (10376): tubulin alpha 1b [K07374]
  TUBB3 (10381): tubulin beta 3 class III [K07375]
  TUBB4A (10382): tubulin beta 4A class IVa [K07375]
  TUBB4B (10383): tubulin beta 4B class IVb [K07375]
  ADCY1 (107): adenylate cyclase 1 [K08041; EC 4.6.1.1]
  MAP3K2 (10746): mitogen-activated protein kinase kinase kinase 2 [K04420; EC 2.7.11.25]
  ADCY2 (108): adenylate cyclase 2 [K08042; EC 4.6.1.1]
  ADCY3 (109): adenylate cyclase 3 [K08043; EC 4.6.1.1]
  ADCY5 (111): adenylate cyclase 5 [K08045; EC 4.6.1.1]
  ADCY6 (112): adenylate cyclase 6 [K08046; EC 4.6.1.1]
  TUBA3E (112714): tubulin alpha 3e [K07374]
  ADCY7 (113): adenylate cyclase 7 [K08047; EC 4.6.1.1]
  TUBA3D (113457): tubulin alpha 3d [K07374]
  ADCY8 (114): adenylate cyclase 8 [K08048; EC 4.6.1.1]
  ADCY9 (115): adenylate cyclase 9 [K08049; EC 4.6.1.1]
  CSNK1D (1453): casein kinase 1 delta [K08959; EC 2.7.11.1]
  ADRB1 (153): adrenoceptor beta 1 [K04141]
  DRD1 (1812): dopamine receptor D1 [K04144]
  DRD2 (1813): dopamine receptor D2 [K04145]
  LPAR1 (1902): lysophosphatidic acid receptor 1 [K04289]
  EGF (1950): epidermal growth factor [K04357]
  EGFR (1956): epidermal growth factor receptor [K04361; EC 2.7.10.1]
  ADCY4 (196883): adenylate cyclase 4 [K08044; EC 4.6.1.1]
  TUBB (203068): tubulin beta class I [K07375]
  PLCB1 (23236): phospholipase C beta 1 [K05858; EC 3.1.4.11]
  TUBB8B (260334): tubulin beta 8B [K07375]
  GJA1 (2697): gap junction protein alpha 1 [K07372]
  GNA11 (2767): G protein subunit alpha 11 [K04635]
  GNAI1 (2770): G protein subunit alpha i1 [K04630]
  GNAI2 (2771): G protein subunit alpha i2 [K04630]
  GNAI3 (2773): G protein subunit alpha i3 [K04630]
  GNAQ (2776): G protein subunit alpha q [K04634]
  GNAS (2778): GNAS complex locus [K04632]
  GRB2 (2885): growth factor receptor bound protein 2 [K04364]
  GRM1 (2911): glutamate metabotropic receptor 1 [K04603]
  GRM5 (2915): glutamate metabotropic receptor 5 [K04604]
  GUCY1A2 (2977): guanylate cyclase 1 soluble subunit alpha 2 [K12318; EC 4.6.1.2]
  GUCY1A1 (2982): guanylate cyclase 1 soluble subunit alpha 1 [K12318; EC 4.6.1.2]
  GUCY1B1 (2983): guanylate cyclase 1 soluble subunit beta 1 [K12319; EC 4.6.1.2]
  HRAS (3265): HRas proto-oncogene, GTPase [K02833]
  HTR2A (3356): 5-hydroxytryptamine receptor 2A [K04157]
  HTR2B (3357): 5-hydroxytryptamine receptor 2B [K04157]
  HTR2C (3358): 5-hydroxytryptamine receptor 2C [K04157]
  TUBB8 (347688): tubulin beta 8 class VIII [K07375]
  TUBB2B (347733): tubulin beta 2B class IIb [K07375]
  ITPR1 (3708): inositol 1,4,5-trisphosphate receptor type 1 [K04958]
  ITPR2 (3709): inositol 1,4,5-trisphosphate receptor type 2 [K04959]
  ITPR3 (3710): inositol 1,4,5-trisphosphate receptor type 3 [K04960]
  KRAS (3845): KRAS proto-oncogene, GTPase [K07827]
  NRAS (4893): NRAS proto-oncogene, GTPase [K07828]
  PDGFA (5154): platelet derived growth factor subunit A [K04359]
  PDGFB (5155): platelet derived growth factor subunit B [K04359, K17386]
  PDGFRA (5156): platelet derived growth factor receptor alpha [K04363; EC 2.7.10.1]
  PDGFRB (5159): platelet derived growth factor receptor beta [K05089; EC 2.7.10.1]
  TUBA8 (51807): tubulin alpha 8 [K07374]
  PLCB2 (5330): phospholipase C beta 2 [K05858; EC 3.1.4.11]
  PLCB3 (5331): phospholipase C beta 3 [K05858; EC 3.1.4.11]
  PLCB4 (5332): phospholipase C beta 4 [K05858; EC 3.1.4.11]
  PRKACA (5566): protein kinase cAMP-activated catalytic subunit alpha [K04345; EC 2.7.11.11]
  PRKACB (5567): protein kinase cAMP-activated catalytic subunit beta [K04345; EC 2.7.11.11]
  PRKACG (5568): protein kinase cAMP-activated catalytic subunit gamma [K04345; EC 2.7.11.11]
  PRKCA (5578): protein kinase C alpha [K02677; EC 2.7.11.13]
  PRKCB (5579): protein kinase C beta [K02677, K19662; EC 2.7.11.13, 2.7.11.13]
  PRKCG (5582): protein kinase C gamma [K02677, K19663; EC 2.7.11.13, 2.7.11.13]
  PRKG1 (5592): protein kinase cGMP-dependent 1 [K07376; EC 2.7.11.12]
  PRKG2 (5593): protein kinase cGMP-dependent 2 [K07376, K19477; EC 2.7.11.12, 2.7.11.12]
  MAPK1 (5594): mitogen-activated protein kinase 1 [K04371; EC 2.7.11.24]
  MAPK3 (5595): mitogen-activated protein kinase 3 [K04371; EC 2.7.11.24]
  MAPK7 (5598): mitogen-activated protein kinase 7 [K04464; EC 2.7.11.24]
  PDGFC (56034): platelet derived growth factor C [K05450]
  MAP2K1 (5604): mitogen-activated protein kinase kinase 1 [K04368; EC 2.7.12.2]
  MAP2K2 (5605): mitogen-activated protein kinase kinase 2 [K04369; EC 2.7.12.2]
  MAP2K5 (5607): mitogen-activated protein kinase kinase 5 [K04463; EC 2.7.12.2]
  GJD2 (57369): gap junction protein delta 2 [K07373]
  RAF1 (5894): Raf-1 proto-oncogene, serine/threonine kinase [K04366; EC 2.7.11.1]
  SOS1 (6654): SOS Ras/Rac guanine nucleotide exchange factor 1 [K03099]
  SOS2 (6655): SOS Ras/Rho guanine nucleotide exchange factor 2 [K03099]
  SRC (6714): SRC proto-oncogene, non-receptor tyrosine kinase [K05704; EC 2.7.10.2]
  TJP1 (7082): tight junction protein 1 [K05701]
  TUBA4A (7277): tubulin alpha 4a [K07374]
  TUBA3C (7278): tubulin alpha 3c [K07374]
  TUBB2A (7280): tubulin beta 2A class IIa [K07375]
  TUBA1A (7846): tubulin alpha 1a [K07374]
  TUBAL3 (79861): tubulin alpha like 3 [K07374]
  TUBA4B (80086): tubulin alpha 4b [K07374]
  PDGFD (80310): platelet derived growth factor D [K05450]
  TUBB1 (81027): tubulin beta 1 class VI [K07375]
  TUBB6 (84617): tubulin beta 6 class V [K07375]
  TUBA1C (84790): tubulin alpha 1c [K07374]
  CDK1 (983): cyclin dependent kinase 1 [K02087; EC 2.7.11.22, 2.7.11.23]

Compounds on the reference map, across all species
L-Glutamate; Calcium cation; Diacylglycerol; Nitric oxide; L-Noradrenaline; 3',5'-Cyclic AMP; 1-Acyl-sn-glycerol 3-phosphate; Serotonin; 3',5'-Cyclic GMP; D-myo-Inositol 1,4,5-trisphosphate; Dopamine

Drugs
  Paclitaxel (JAN/USP/INN); Colchicine (JP19/USP); Carteolol hydrochloride (JP19/USP); Vinblastine sulfate (JP19/USP); Moperone hydrochloride (JAN); Vindesine sulfate (JAN/USAN); Soblidotin (JAN/INN); Vinorelbine tartrate (USP); Timiperone (JAN); Docetaxel (USP); Vincristine sulfate (JP19/USP); Clocapramine hydrochloride hydrate (JP19); Perospirone hydrochloride hydrate (JP19); Methoxypromazine maleate; Moperone (INN); Butaclamol hydrochloride (USAN); Mazapertine succinate (USAN); Piquindone hydrochloride (USAN); Remoxipride (USAN); Remoxipride hydrochloride (USAN); Batabulin sodium (USAN); Becaplermin (USAN/INN); Cantuzumab mertansine (USAN); Ixabepilone (JAN/USAN/INN); Maytansine (USAN); Mivobulin isethionate (USAN); Paclitaxel poliglumex (USAN/INN); Taltobulin (USAN/INN); Tasidotin hydrochloride (USAN); Vindesine (USAN/INN); Vinepidine sulfate (USAN); Vinglycinate sulfate (USAN); Vinleurosine sulfate (USAN); Vinrosidine sulfate (USAN); Vinzolidine sulfate (USAN); Batabulin (USAN/INN); Cevipabulin fumarate (USAN); Carteolol (INN); Clocapramine (INN); Docetaxel (JAN/INN); Vinblastine (INN); Vincristine (INN); Vinorelbine (INN); Cevipabulin succinate (USAN); Eribulin mesylate (USAN); Vinflunine ditartrate (USAN); Cabazitaxel (USAN/INN); Lorvotuzumab mertansine (USAN/INN); Verubulin (USAN/INN); Verubulin hydrochloride (USAN); Cabazitaxel acetonate (JAN); Cantuzumab ravtansine (USAN/INN); Soravtansine (USAN); Lifastuzumab vedotin (USAN/INN); Lisavanbulin (USAN/INN); Enfortumab vedotin (USAN); Avanbulin (USAN/INN); Tirbanibulin (JAN/USAN/INN); Tirbanibulin mesylate (USAN); Tisotumab vedotin (USAN/INN); Farletuzumab ecteribulin (USAN); Zagociguat (USAN/INN); Sabizabulin (USAN/INN); Sabizabulin hydrochloride (USAN); Fipaxalparant (USAN/INN); Admilparant (JAN/USAN); Psilocybin (USAN); Bexicaserin (USAN/INN); Bexicaserin hydrochloride (USAN)

Related pathways
  MAPK signaling pathway; Calcium signaling pathway; Cytokine-cytokine receptor interaction; Phosphatidylinositol signaling system; Neuroactive ligand-receptor interaction

References
  Saez JC et al. Plasma membrane channels formed by connexins: their regulation and functions. Physiol Rev 83:1359-400 (2003) doi:10.1152/physrev.00007.2003
  Warn-Cramer BJ and Lau AF. Regulation of gap junctions by tyrosine protein kinases. Biochim Biophys Acta 1662:81-95 (2004) doi:10.1016/j.bbamem.2003.10.018
  Warn-Cramer BJ et al. Regulation of connexin-43 gap junctional intercellular communication by mitogen-activated protein kinase. J Biol Chem 273:9188-96 (1998) PMID:9535909
  Roerig B and Feller MB. Neurotransmitters and gap junctions in developing neural circuits. Brain Res Brain Res Rev 32:86-114 (2000) doi:10.1016/S0165-0173(99)00069-7
  Hatton GI. Synaptic modulation of neuronal coupling. Cell Biol Int 22:765-80 (1998) doi:10.1006/cbir.1998.0386
  Cruciani V and Mikalsen SO. Connexins, gap junctional intercellular communication and kinases. Biol Cell 94:433-43 (2002) doi:10.1016/S0248-4900(02)00014-X
  Giepmans BN. Gap junctions and connexin-interacting proteins. Cardiovasc Res 62:233-45 (2004) doi:10.1016/j.cardiores.2003.12.009
  Laird DW. Connexin phosphorylation as a regulatory event linked to gap junction internalization and degradation. Biochim Biophys Acta 1711:172-82 (2005) doi:10.1016/j.bbamem.2004.09.009
  Peracchia C. Chemical gating of gap junction channels; roles of calcium, pH and calmodulin. Biochim Biophys Acta 1662:61-80 (2004) doi:10.1016/j.bbamem.2003.10.020
  Bukauskas FF and Verselis VK. Gap junction channel gating. Biochim Biophys Acta 1662:42-60 (2004) doi:10.1016/j.bbamem.2004.01.008
